Organism: Xanthomonas campestris pv. campestris str. ATCC 33913
Source: RegPrecise 3
Regulator type: Transcription factor
Size: 2 genes in 1 operons
Method: comparative genomics reconstruction; positions are relative to the first gene's start codon

Regulated operons:
Operon phzF-PF00892
  Site: ATCTGTATTGG-(20)-ATCTGTCCTGG at -107 (score 9.4)
  phzF (XCC3385): Phenazine biosynthesis protein PhzF like
  PF00892 (XCC3384): Permeases of the drug/metabolite transporter (DMT) superfamily

Regulon: XAC0737 regulon
Biological process: Metabolite transport
Regulator family: GntR/MocR
Regulator locus tag: XCC3386
Regulog: XAC0737 - Xanthomonadales
